Ubiquitins (cpd28303) in ModelSEED biochemistry

MetaCyc Ubiquitins

Formed in:
- H2O + Ubiquitin-C-terminal-thioesters <=> Thiols + Ubiquitins (rxn18073, EC 3.1.2.15)
Consumed in:
- ATP + Calmodulins + Ubiquitins <=> PPi + AMP + UBIQUITINN-CALMODULIN (rxn27403, EC 6.3.2.21)
- ATP + Protein-L-lysine + Ubiquitins <=> PPi + AMP + PROTEIN-N-UBIQUITYL-LYSINE (rxn27404, EC 6.3.2.19)
- ATP + Ubiquitins <=> PPi + AMP (rxn28162)